tjp1a (ZFIN:ZDB-GENE-031001-2)
Organism: Danio rerio
Type: Gene Ontology causal activity model

Annotated activities:
- tjp1a acts causally upstream of or within pigmentation [mutant phenotype: PMID 25915619]
- tjp1a acts causally upstream of or within slit diaphragm assembly [mutant phenotype: PMID 31171632]
- tjp1a has protein binding; input gja4 [physical interaction: PMID 25915619]
- tjp1a has protein binding; input gja5b [physical interaction: PMID 25915619]
- tjp1a has protein binding; input gja1b [physical interaction: PMID 25915619]
Other statements:
- tjp1a (located in bicellular tight junction) [direct assay: PMID 18275946]